EC 3.6.1.45: UDP-sugar diphosphatase

Reaction catalysed:
- UDP-sugar + H2O = UMP + alpha-D-aldose 1-phosphate
Other names: nucleosidediphosphate-sugar diphosphatase; nucleosidediphosphate-sugar pyrophosphatase; UDP-sugar hydrolase; UDP-sugar pyrophosphatase
Comments:
- UDP-sugar is the best substrate, although other nucleoside-sugar diphosphates are used as substrates with similar Km values but much lower maximum velocities.
- Thus, this enzyme has a specificity distinct from that of EC 3.6.1.21.
- Some but not all enzymes of this class also appear to have EC 3.1.3.5 activity.
Class: Hydrolases (EC 3.-.-.-) > Acting on acid anhydrides (EC 3.6.-.-) > In phosphorus-containing anhydrides (EC 3.6.1.-)
Cofactors recorded on its proteins: Zn(2+) (4), Co(2+) (1)

Swiss-Prot proteins (5 in 5 organisms):
- Escherichia coli (strain K12): ushA (P07024)
- Lutzomyia longipalpis (Sand fly): 5NUC (Q9XZ43)
- Rhipicephalus microplus (Cattle tick) (Boophilus microplus): P52307
- Salmonella pullorum: ushA (Q9RN37)
- Yersinia enterocolitica serotype O:8 / biotype 1B (strain NCTC 13174 / 8081): ushA (Q56878)
